TUFM: pathway-derived functional interactions
Reactome functional interaction network. Organism: Homo sapiens.

TUFM is functionally linked, without direction, to [same complex, shared input] AURKAIP1, CHCHD1, DAP3, ERAL1, GADD45GIP1, KGD4, MAP1LC3B, MRPL1, MRPL10, MRPL11, MRPL12, MRPL13, MRPL14, MRPL15, MRPL16, MRPL17, MRPL18, MRPL19, MRPL2, MRPL20, MRPL21, MRPL22, MRPL23, MRPL24, MRPL27, MRPL28, MRPL3, MRPL30, MRPL32, MRPL33, MRPL34, MRPL35, MRPL36, MRPL37, MRPL38, MRPL39, MRPL4, MRPL40, MRPL41, MRPL42, MRPL43, MRPL44, MRPL45, MRPL46, MRPL47, MRPL48, MRPL49, MRPL50, MRPL51, MRPL52, MRPL53, MRPL54, MRPL55, MRPL57, MRPL58, MRPL9, MRPS10, MRPS11, MRPS12, MRPS14, MRPS15, MRPS16, MRPS17, MRPS18A, MRPS18B, MRPS18C, MRPS2, MRPS21, MRPS22, MRPS23, MRPS24, MRPS25, MRPS26, MRPS27, MRPS28, MRPS30, MRPS31, MRPS33, MRPS34, MRPS35, MRPS5, MRPS6, MRPS7, MRPS9, OXA1L, PTCD3, TSFM.